Curated chemical-gene interactions, Comparative Toxicogenomics Database
Organism: Rattus norvegicus

Effects on cell and tissue processes:
- the compound promotes the reaction [Rhodopsin results in increased positive regulation of excitatory postsynaptic potential], in Dorsal Raphe Nucleus, Serotonergic Neurons (PMID 27114535)

Compound: strontium chloride (MeSH C025700)
